Methanogenesis

Functional roles, each with the reactions it catalyses.

Formylmethanofuran--tetrahydromethanopterin N-formyltransferase (EC 2.3.1.101)
  rxn02431: Methanofuran + 5-Formyl-H4MPT => H+ + Formylmethanofuran + H4MPT
Formylmethanofuran dehydrogenase (molybdenum) subunit B (EC 1.2.99.5)
  rxn11938: H2O + NAD + Formylmethanofuran => NADH + CO2 + Methanofuran
Formylmethanofuran dehydrogenase (molybdenum) subunit C (EC 1.2.99.5)
  rxn11938: H2O + NAD + Formylmethanofuran => NADH + CO2 + Methanofuran
Formylmethanofuran dehydrogenase (molybdenum) subunit D (EC 1.2.99.5)
  rxn11938: H2O + NAD + Formylmethanofuran => NADH + CO2 + Methanofuran
Formylmethanofuran dehydrogenase (tungsten) subunit C (EC 1.2.99.5)
  rxn11938: H2O + NAD + Formylmethanofuran => NADH + CO2 + Methanofuran
Formylmethanofuran dehydrogenase (tungsten) subunit D (EC 1.2.99.5)
  rxn11938: H2O + NAD + Formylmethanofuran => NADH + CO2 + Methanofuran
Formylmethanofuran dehydrogenase subunit A (EC 1.2.99.5)
  rxn11938: H2O + NAD + Formylmethanofuran => NADH + CO2 + Methanofuran
Formylmethanofuran dehydrogenase subunit B (EC 1.2.99.5)
  rxn11938: H2O + NAD + Formylmethanofuran => NADH + CO2 + Methanofuran
Formylmethanofuran dehydrogenase subunit C (EC 1.2.99.5)
  rxn11938: H2O + NAD + Formylmethanofuran => NADH + CO2 + Methanofuran
Formylmethanofuran dehydrogenase subunit D (EC 1.2.99.5)
  rxn11938: H2O + NAD + Formylmethanofuran => NADH + CO2 + Methanofuran
N(5),N(10)-methenyltetrahydromethanopterin cyclohydrolase (EC 3.5.4.27)
  rxn02480: H2O + 5,10-Methenyltetrahydromethanopterin <=> H+ + 5-Formyl-H4MPT
N5-methyltetrahydromethanopterin:coenzyme M methyltransferase subunit A (EC 2.1.1.86)
  rxn03020: CoM + 5-Methyl-H4MPT => H4MPT + Methyl CoM
N5-methyltetrahydromethanopterin:coenzyme M methyltransferase subunit B (EC 2.1.1.86)
  rxn03020: CoM + 5-Methyl-H4MPT => H4MPT + Methyl CoM
N5-methyltetrahydromethanopterin:coenzyme M methyltransferase subunit C (EC 2.1.1.86)
  rxn03020: CoM + 5-Methyl-H4MPT => H4MPT + Methyl CoM
N5-methyltetrahydromethanopterin:coenzyme M methyltransferase subunit D (EC 2.1.1.86)
  rxn03020: CoM + 5-Methyl-H4MPT => H4MPT + Methyl CoM
N5-methyltetrahydromethanopterin:coenzyme M methyltransferase subunit E (EC 2.1.1.86)
  rxn03020: CoM + 5-Methyl-H4MPT => H4MPT + Methyl CoM
N5-methyltetrahydromethanopterin:coenzyme M methyltransferase subunit F (EC 2.1.1.86)
  rxn03020: CoM + 5-Methyl-H4MPT => H4MPT + Methyl CoM
N5-methyltetrahydromethanopterin:coenzyme M methyltransferase subunit G (EC 2.1.1.86)
  rxn03020: CoM + 5-Methyl-H4MPT => H4MPT + Methyl CoM
N5-methyltetrahydromethanopterin:coenzyme M methyltransferase subunit H (EC 2.1.1.86)
  rxn03020: CoM + 5-Methyl-H4MPT => H4MPT + Methyl CoM
Methyl coenzyme M reductase I alpha subunit (EC 2.8.4.1)
  rxn03127: Methyl CoM + HTP <=> Methane + CoM-S-S-CoB
Methyl coenzyme M reductase alpha subunit (EC 2.8.4.1)
  rxn03127: Methyl CoM + HTP <=> Methane + CoM-S-S-CoB
Methyl coenzyme M reductase beta subunit (EC 2.8.4.1)
  rxn03127: Methyl CoM + HTP <=> Methane + CoM-S-S-CoB
Methyl coenzyme M reductase gamma subunit (EC 2.8.4.1)
  rxn03127: Methyl CoM + HTP <=> Methane + CoM-S-S-CoB
CoB--CoM heterodisulfide reductase subunit A (EC 1.8.98.1)
  rxn03126: CoM-S-S-CoB + Dihydromethanophenazine <=> CoM + HTP + Methanophenazine
CoB--CoM heterodisulfide reductase subunit B (EC 1.8.98.1)
  rxn03126: CoM-S-S-CoB + Dihydromethanophenazine <=> CoM + HTP + Methanophenazine
CoB--CoM heterodisulfide reductase subunit C (EC 1.8.98.1)
  rxn03126: CoM-S-S-CoB + Dihydromethanophenazine <=> CoM + HTP + Methanophenazine
F420-dependent methylenetetrahydromethanopterin dehydrogenase (EC 1.5.99.9)
  rxn03079: H+ + Coenzyme F420 + 5,10-Methylenetetrahydromethanopterin <=> Reduced coenzyme F420 + 5,10-Methenyltetrahydromethanopterin
F420-dependent N(5),N(10)-methylenetetrahydromethanopterin reductase (EC 1.5.99.11)
  rxn03085: Reduced coenzyme F420 + 5,10-Methylenetetrahydromethanopterin <=> Coenzyme F420 + 5-Methyl-H4MPT

Class: Carbohydrates > One-carbon Metabolism